Relations of Homo sapiens NBPF7P in Comparative Toxicogenomics Database, through Pathway Commons

NBPF7P is affected by benzo[a]pyrene [PMID 27901495]; pesticide [PMID 27406225].